MNXR149731: R06995

Reaction: Rifamycin Z (MNXM1372057) = 25-O-deacetyl-27-O-demethylrifamycin S (MNXM164174)
Not balanced or not checked.
Compounds:
- Rifamycin Z (MNXM1372057; seedM:cpd10421), C35H40NO11, charge -1, SMILES CC1=C(O)C2=C3C(=O)C=C(NC(=O)/C(C)=C\C=C\[C@H](C)[C@H](O)[C@@H](C)[C@@H](O)[C@@H](C)[C@@H]4OC(=O)[C@@H](/C=C(/C)C(=O)C3=C1[O-])[C@H](O)[C@H]4C)C2=O
- 25-O-deacetyl-27-O-demethylrifamycin S (MNXM164174; metacycM:CPD-10239), C34H41NO11, charge 0, SMILES CC1=C(O)C2=C3C(=O)C=C(NC(=O)/C(C)=C\C=C\[C@H](C)[C@H](O)[C@@H](C)[C@@H](O)[C@@H](C)[C@H](O)[C@H](C)[C@@H](O)/C=C/O[C@@]4(C)OC1=C3C4=O)C2=O

The same reaction in each source database:
- ModelSEED rxn04802 (R06995): Rifamycin Z = Demethyl-desacetyl-rifamycin S
